Reaction: (R)-carnitine [side 1] + O-eicosanoyl-(R)-carnitine [side 2] = (R)-carnitine [side 2] + O-eicosanoyl-(R)-carnitine [side 1]
Mass and charge balanced. Transport between compartments.

The same reaction in each source database:
- BiGG: L-Carnitine [mitochondrion] + Arachidyl carnitine [cytosol] = L-Carnitine [cytosol] + Arachidyl carnitine [mitochondrion]

Names: HMR 2679

Source identifiers: BiGG HMR_2679
MetaNetX MNXR158563
